4-amino-4-deoxy-beta-L-arabinose-lipid A biosynthesis in Salmonella paratyphi B (strain ATCC BAA-1250 / SPB7)

Class: Lipopolysaccharide metabolism

Member: Undecaprenyl phosphate-alpha-4-amino-4-deoxy-L-arabinose arabinosyl transferase, gene arnT (SPAB_00680), UniProt A9N5B0, EC 2.4.2.43
  4-amino-4-deoxy-alpha-L-arabinopyranosyl di-trans,octa-cis-undecaprenyl phosphate + lipid IVA = lipid IIA + di-trans,octa-cis-undecaprenyl phosphate.
  Location: Cell inner membrane; Multi-pass membrane protein
  Evidence for the pathway: by sequence model
